tgfb2 (ZFIN:ZDB-GENE-030723-3)
GO-CAM causal activity model. Organism: Danio rerio.

Annotated activities:
- tgfb2 acts causally upstream of or within roof of mouth development [mutant phenotype: PMID 22016187]
- tgfb2 acts causally upstream of or within sclerotome development [mutant phenotype: PMID 28630873]